Caption: A cross-species comparison of the importance of progesterone (P4) for pregnancy and parturition. (a) In mice and women, sustained increasing production of progesterone (P4) from the corpus luteum of the ovary is essential to establish and maintain pregnancy. P4 production in women shifts to the placenta in the first trimester of pregnancy. Most physiological effects of P4 are mediated by two classic genomic nuclear progesterone receptor isoforms, PR-A and PR-B, respectively. (b) P4 declines in the circulation just before labor in prepartum mice. This period comes after the cervix ripens while P4 concentrations are near or at peak []. (c) In prepartum women, P4 remains near peak or increases in the circulation until birth occurs. Thus, cervix ripening and labor reflect a functional withdrawal of the effects of P4 for parturition in women, while in mice there appears to be a functional loss of response to P4 for ripening of the cervix followed by an actual loss of P4 for labor and birth. Adapted from “Molecular Pathway and Mouse Phenotype (Layout)”, by BioRender.com (accessed on 5 September 2022). Retrieved from https://app.biorender.com/biorender-templates (accessed on 20 June 2022).
Paper: Vaginal Nanoformulations for the Management of Preterm Birth. Asad Mir, et al. Pharmaceutics. 2022 Oct;14(10):2019. PMC9611874, F1
Pathway figure: Vaginal Nanoformulations for the Management of Preterm Birth
